ATP phosphoribosyltransferase
Rhea reaction RHEA:18473 (part 2 of 2)

- Marinobacter nauticus (strain ATCC 700491 / DSM 11845 / VT8) (Marinobacter aquaeolei): hisG, ATP phosphoribosyltransferase (A1U458; by sequence model)
- Marinomonas sp. (strain MWYL1): hisG, ATP phosphoribosyltransferase (A6VY00; by sequence model)
- Mesorhizobium japonicum (strain LMG 29417 / CECT 9101 / MAFF 303099) (Mesorhizobium loti (strain MAFF 303099)): hisG, ATP phosphoribosyltransferase (Q987S8)
- Metallosphaera sedula (strain ATCC 51363 / DSM 5348 / JCM 9185 / NBRC 15509 / TH2): hisG, ATP phosphoribosyltransferase (A4YI31; by sequence model)
- Methanocaldococcus jannaschii (strain ATCC 43067 / DSM 2661 / JAL-1 / JCM 10045 / NBRC 100440) (Methanococcus jannaschii): hisG, ATP phosphoribosyltransferase (Q58601)
- Methanocella arvoryzae (strain DSM 22066 / NBRC 105507 / MRE50): hisG, ATP phosphoribosyltransferase (Q0W6K3; by sequence model)
- Methanococcoides burtonii (strain DSM 6242 / NBRC 107633 / OCM 468 / ACE-M): hisG, ATP phosphoribosyltransferase (Q12WC7; by sequence model)
- Methanococcus aeolicus (strain ATCC BAA-1280 / DSM 17508 / OCM 812 / Nankai-3): hisG, ATP phosphoribosyltransferase (A6UTA7; by sequence model)
- Methanococcus maripaludis (strain C5 / ATCC BAA-1333): hisG, ATP phosphoribosyltransferase (A4FXY0; by sequence model)
- Methanococcus maripaludis (strain C6 / ATCC BAA-1332): hisG, ATP phosphoribosyltransferase (A9AAZ7; by sequence model)
- Methanococcus maripaludis (strain C7 / ATCC BAA-1331): hisG, ATP phosphoribosyltransferase (A6VFN8; by sequence model)
- Methanococcus maripaludis (strain DSM 14266 / JCM 13030 / NBRC 101832 / S2 / LL): hisG, ATP phosphoribosyltransferase (P60807; by sequence model)
- Methanopyrus kandleri (strain AV19 / DSM 6324 / JCM 9639 / NBRC 100938): hisG, ATP phosphoribosyltransferase (Q8TYD5; by sequence model)
- Methanosarcina acetivorans (strain ATCC 35395 / DSM 2834 / JCM 12185 / C2A): hisG, ATP phosphoribosyltransferase (Q8TU56; by sequence model)
- Methanosarcina barkeri (strain Fusaro / DSM 804): hisG, ATP phosphoribosyltransferase (Q46CW7; by sequence model)
- Methanosarcina mazei (strain ATCC BAA-159 / DSM 3647 / Goe1 / Go1 / JCM 11833 / OCM 88) (Methanosarcina frisia): hisG, ATP phosphoribosyltransferase (Q8PWS3; by sequence model)
- Methanothermobacter thermautotrophicus (strain ATCC 29096 / DSM 1053 / JCM 10044 / NBRC 100330 / Delta H) (Methanobacterium thermoautotrophicum): hisG, ATP phosphoribosyltransferase (O27550)
- Methylacidiphilum infernorum (isolate V4) (Methylokorus infernorum (strain V4)): hisG, ATP phosphoribosyltransferase (B3E177; by sequence model)
- Methylibium petroleiphilum (strain ATCC BAA-1232 / LMG 22953 / PM1): hisG, ATP phosphoribosyltransferase (A2SE03; by sequence model)
- Methylobacillus flagellatus (strain ATCC 51484 / DSM 6875 / VKM B-1610 / KT): hisG, ATP phosphoribosyltransferase (Q1H4R9; by sequence model)
- Methylococcus capsulatus (strain ATCC 33009 / NCIMB 11132 / Bath): hisG, ATP phosphoribosyltransferase (Q606Q1; by sequence model)
- Micrococcus luteus (strain ATCC 4698 / DSM 20030 / JCM 1464 / CCM 169 / CCUG 5858 / IAM 1056 / NBRC 3333 / NCIMB 9278 / NCTC 2665 / VKM Ac-2230) (Micrococcus lysodeikticus): hisG, ATP phosphoribosyltransferase (C5CBK0; by sequence model)
- Microcystis aeruginosa (strain NIES-843 / IAM M-2473): hisG, ATP phosphoribosyltransferase (B0JK88; by sequence model)
- Moorella thermoacetica (strain ATCC 39073 / JCM 9320): hisG, ATP phosphoribosyltransferase (Q2RGV7; by sequence model)
- Mycobacterium avium (strain 104): hisG, ATP phosphoribosyltransferase (A0QFA5; by sequence model)
- Mycobacterium bovis (strain ATCC BAA-935 / AF2122/97): hisG, ATP phosphoribosyltransferase (P60760)
- Mycobacterium bovis (strain BCG / Pasteur 1173P2): hisG, ATP phosphoribosyltransferase (A1KKG4; by sequence model)
- Mycobacterium bovis (strain BCG / Tokyo 172 / ATCC 35737 / TMC 1019): hisG, ATP phosphoribosyltransferase (C1AQ37; by sequence model)
- Mycobacterium leprae (strain TN): hisG, ATP phosphoribosyltransferase (Q49776)
- Mycobacterium sp. (strain JLS): hisG, ATP phosphoribosyltransferase (A3Q1A9; by sequence model)
- Mycobacterium sp. (strain KMS): hisG, ATP phosphoribosyltransferase (A1UHU3; by sequence model)
- Mycobacterium sp. (strain MCS): hisG, ATP phosphoribosyltransferase (Q1B782; by sequence model)
- Mycobacterium tuberculosis (strain ATCC 25177 / H37Ra): hisG, ATP phosphoribosyltransferase (A5U4E7; by sequence model)
- Mycobacterium tuberculosis (strain ATCC 25618 / H37Rv): hisG, ATP phosphoribosyltransferase (P9WMN1; curator inference; PMID:12511575)
- Mycobacterium tuberculosis (strain CDC 1551 / Oshkosh): hisG, ATP phosphoribosyltransferase (P9WMN0)
- Mycolicibacterium gilvum (strain PYR-GCK) (Mycobacterium gilvum (strain PYR-GCK)): hisG, ATP phosphoribosyltransferase (A4TB83; by sequence model)
- Mycolicibacterium paratuberculosis (strain ATCC BAA-968 / K-10) (Mycobacterium paratuberculosis): hisG, ATP phosphoribosyltransferase (P60805; by sequence model)
- Natronomonas pharaonis (strain ATCC 35678 / DSM 2160 / CIP 103997 / JCM 8858 / NBRC 14720 / NCIMB 2260 / Gabara) (Halobacterium pharaonis): hisG, ATP phosphoribosyltransferase (Q3ITB2; by sequence model)
- Neisseria gonorrhoeae (strain ATCC 700825 / FA 1090): hisG, ATP phosphoribosyltransferase (Q5F7E0; by sequence model)
- Neisseria meningitidis serogroup A / serotype 4A (strain DSM 15465 / Z2491): hisG, ATP phosphoribosyltransferase (P64346)
- Neisseria meningitidis serogroup B (strain ATCC BAA-335 / MC58): hisG, ATP phosphoribosyltransferase (P64347)
- Neisseria meningitidis serogroup C / serotype 2a (strain ATCC 700532 / DSM 15464 / FAM18): hisG, ATP phosphoribosyltransferase (A1KV03; by sequence model)
- Nitratidesulfovibrio vulgaris (strain ATCC 29579 / DSM 644 / CCUG 34227 / NCIMB 8303 / VKM B-1760 / Hildenborough) (Desulfovibrio vulgaris): hisG, ATP phosphoribosyltransferase (P62364; by sequence model)
- Nitratidesulfovibrio vulgaris (strain DP4) (Desulfovibrio vulgaris): hisG, ATP phosphoribosyltransferase (A1VHE4; by sequence model)
- Nitratidesulfovibrio vulgaris (strain DSM 19637 / Miyazaki F) (Desulfovibrio vulgaris): hisG, ATP phosphoribosyltransferase (B8DQ42; by sequence model)
- Nitratiruptor sp. (strain SB155-2): hisG, ATP phosphoribosyltransferase (A6Q469; by sequence model)
- Nitrobacter hamburgensis (strain DSM 10229 / NCIMB 13809 / X14): hisG, ATP phosphoribosyltransferase (Q1QIM4; by sequence model)
- Nitrobacter winogradskyi (strain ATCC 25391 / DSM 10237 / CIP 104748 / NCIMB 11846 / Nb-255): hisG, ATP phosphoribosyltransferase (Q3SPH2; by sequence model)
- Nitrosococcus oceani (strain ATCC 19707 / BCRC 17464 / JCM 30415 / NCIMB 11848 / C-107): hisG, ATP phosphoribosyltransferase (Q3J7H0; by sequence model)
- Nitrosomonas europaea (strain ATCC 19718 / CIP 103999 / KCTC 2705 / NBRC 14298): hisG, ATP phosphoribosyltransferase (Q82W27; by sequence model)
- Nitrosomonas eutropha (strain DSM 101675 / C91 / Nm57): hisG, ATP phosphoribosyltransferase (Q0AGS2; by sequence model)
- Nitrosospira multiformis (strain ATCC 25196 / NCIMB 11849 / C 71): hisG, ATP phosphoribosyltransferase (Q2YAU4; by sequence model)
- Nocardia farcinica (strain IFM 10152): hisG, ATP phosphoribosyltransferase (Q5YUV9; by sequence model)
- Nostoc punctiforme (strain ATCC 29133 / PCC 73102): hisG, ATP phosphoribosyltransferase (B2IY34; by sequence model)
- Nostoc sp. (strain PCC 7120 / SAG 25.82 / UTEX 2576): hisG, ATP phosphoribosyltransferase (Q8YVL0)
- Novosphingobium aromaticivorans (strain ATCC 700278 / DSM 12444 / CCUG 56034 / CIP 105152 / NBRC 16084 / F199): hisG, ATP phosphoribosyltransferase (Q2G469; by sequence model)
- Oceanobacillus iheyensis (strain DSM 14371 / CIP 107618 / JCM 11309 / KCTC 3954 / HTE831): hisG, ATP phosphoribosyltransferase (Q8ESR7; by sequence model)
- Oryza sativa subsp. japonica (Rice): Os03g0134300, ATP phosphoribosyltransferase, chloroplastic (Q10S55)
- Paenarthrobacter aurescens (strain TC1): hisG, ATP phosphoribosyltransferase (A1R5S0; by sequence model)
- Parabacteroides distasonis (strain ATCC 8503 / DSM 20701 / CIP 104284 / JCM 5825 / NCTC 11152): hisG, ATP phosphoribosyltransferase (A6LAM0; by sequence model)
- Paracidovorax citrulli (strain AAC00-1) (Acidovorax citrulli): hisG, ATP phosphoribosyltransferase (A1TKY3; by sequence model)
- Paramagnetospirillum magneticum (strain ATCC 700264 / AMB-1) (Magnetospirillum magneticum): hisG, ATP phosphoribosyltransferase (Q2W1X8; by sequence model)
- Parasynechococcus marenigrum (strain WH8102): hisG, ATP phosphoribosyltransferase (Q7U5Z9; by sequence model)
- Pasteurella multocida (strain Pm70): hisG, ATP phosphoribosyltransferase (P57919)
- Pectobacterium atrosepticum (strain SCRI 1043 / ATCC BAA-672) (Erwinia carotovora subsp. atroseptica): hisG, ATP phosphoribosyltransferase (Q6D412; by sequence model)
- Pectobacterium carotovorum subsp. carotovorum (strain PC1): hisG, ATP phosphoribosyltransferase (C6DF77; by sequence model)
- Pelobacter propionicus (strain DSM 2379 / NBRC 103807 / OttBd1): hisG, ATP phosphoribosyltransferase (A1AT72; by sequence model)
- Pelodictyon phaeoclathratiforme (strain DSM 5477 / BU-1): hisG, ATP phosphoribosyltransferase (B4SCC0; by sequence model)
- Pelotomaculum thermopropionicum (strain DSM 13744 / JCM 10971 / SI): hisG, ATP phosphoribosyltransferase (A5D3N6; by sequence model)
- Petrotoga mobilis (strain DSM 10674 / SJ95): hisG, ATP phosphoribosyltransferase (A9BJZ4; by sequence model)
- Phocaeicola vulgatus (strain ATCC 8482 / DSM 1447 / JCM 5826 / CCUG 4940 / NBRC 14291 / NCTC 11154) (Bacteroides vulgatus): hisG, ATP phosphoribosyltransferase (A6L2V6; by sequence model)
- Photobacterium profundum (strain SS9): hisG, ATP phosphoribosyltransferase (P62365)
- Photorhabdus laumondii subsp. laumondii (strain DSM 15139 / CIP 105565 / TT01) (Photorhabdus luminescens subsp. laumondii): hisG, ATP phosphoribosyltransferase (Q7N6I0; by sequence model)
- Picosynechococcus sp. (strain ATCC 27264 / PCC 7002 / PR-6) (Agmenellum quadruplicatum): hisG, ATP phosphoribosyltransferase (B1XPZ8; by sequence model)
- Polaromonas naphthalenivorans (strain CJ2): hisG, ATP phosphoribosyltransferase (A1VK36; by sequence model)
- Prochlorococcus marinus (strain AS9601): hisG, ATP phosphoribosyltransferase (A2BQ41; by sequence model)
- Prochlorococcus marinus (strain MIT 9211): hisG, ATP phosphoribosyltransferase (A9BEI4; by sequence model)
- Prochlorococcus marinus (strain MIT 9215): hisG, ATP phosphoribosyltransferase (A8G3S5; by sequence model)
- Prochlorococcus marinus (strain MIT 9301): hisG, ATP phosphoribosyltransferase (A3PBT4; by sequence model)
- Prochlorococcus marinus (strain MIT 9312): hisG, ATP phosphoribosyltransferase (Q31BX4; by sequence model)
- Prochlorococcus marinus (strain MIT 9313): hisG, ATP phosphoribosyltransferase (Q7V6G9; by sequence model)
- Prochlorococcus marinus (strain MIT 9515): hisG, ATP phosphoribosyltransferase (A2BVM2; by sequence model)
- Prochlorococcus marinus (strain NATL1A): hisG, ATP phosphoribosyltransferase (A2C117; by sequence model)
- Prochlorococcus marinus (strain NATL2A): hisG, ATP phosphoribosyltransferase (Q46GM0; by sequence model)
- Prochlorococcus marinus (strain SARG / CCMP1375 / SS120): hisG, ATP phosphoribosyltransferase (Q7VD22; by sequence model)
- Prochlorococcus marinus subsp. pastoris (strain CCMP1986 / NIES-2087 / MED4): hisG, ATP phosphoribosyltransferase (Q7V2C0; by sequence model)
- Prosthecochloris aestuarii (strain DSM 271 / SK 413): hisG, ATP phosphoribosyltransferase (B4S561; by sequence model)
- Proteus mirabilis (strain HI4320): hisG, ATP phosphoribosyltransferase (B4ET04; by sequence model)
- Pseudarthrobacter chlorophenolicus (strain ATCC 700700 / DSM 12829 / CIP 107037 / JCM 12360 / KCTC 9906 / NCIMB 13794 / A6) (Arthrobacter chlorophenolicus): hisG, ATP phosphoribosyltransferase (B8H6U1; by sequence model)
- Pseudomonas aeruginosa (strain ATCC 15692 / DSM 22644 / CIP 104116 / JCM 14847 / LMG 12228 / 1C / PRS 101 / PAO1): hisG, ATP phosphoribosyltransferase (Q9HVW8)
- Pseudomonas aeruginosa (strain LESB58): hisG, ATP phosphoribosyltransferase (B7UZY8; by sequence model)
- Pseudomonas aeruginosa (strain UCBPP-PA14): hisG, ATP phosphoribosyltransferase (Q02GZ2; by sequence model)
- Pseudomonas entomophila (strain DSM 28517 / CCUG 61470 / CECT 7985 / L48): hisG, ATP phosphoribosyltransferase (Q1IE99; by sequence model)
- Pseudomonas fluorescens (strain ATCC BAA-477 / NRRL B-23932 / Pf-5): hisG, ATP phosphoribosyltransferase (Q4KI74; by sequence model)
- Pseudomonas fluorescens (strain Pf0-1): hisG, ATP phosphoribosyltransferase (Q3KHZ3; by sequence model)
- Pseudomonas fluorescens (strain SBW25): hisG, ATP phosphoribosyltransferase (C3K8X5; by sequence model)
- Pseudomonas paraeruginosa (strain DSM 24068 / PA7) (Pseudomonas aeruginosa (strain PA7)): hisG, ATP phosphoribosyltransferase (A6VBC2; by sequence model)
- Pseudomonas putida (strain ATCC 47054 / DSM 6125 / CFBP 8728 / NCIMB 11950 / KT2440): hisG, ATP phosphoribosyltransferase (Q88P87; by sequence model)
- Pseudomonas putida (strain ATCC 700007 / DSM 6899 / JCM 31910 / BCRC 17059 / LMG 24140 / F1): hisG, ATP phosphoribosyltransferase (A5VZ55; by sequence model)
- Pseudomonas putida (strain GB-1): hisG, ATP phosphoribosyltransferase (B0KQJ4; by sequence model)
- Pseudomonas putida (strain W619): hisG, ATP phosphoribosyltransferase (B1JBC2; by sequence model)
- Pseudomonas savastanoi pv. phaseolicola (strain 1448A / Race 6) (Pseudomonas syringae pv. phaseolicola (strain 1448A / Race 6)): hisG, ATP phosphoribosyltransferase (Q48EC8; by sequence model)
- Pseudomonas syringae pv. syringae (strain B728a): hisG, ATP phosphoribosyltransferase (Q4ZNV8; by sequence model)
- Pseudomonas syringae pv. tomato (strain ATCC BAA-871 / DC3000): hisG, ATP phosphoribosyltransferase (Q87WV4; by sequence model)
- Psychrobacter arcticus (strain DSM 17307 / VKM B-2377 / 273-4): hisG, ATP phosphoribosyltransferase (Q4FQF7; by sequence model)
- Psychromonas ingrahamii (strain DSM 17664 / CCUG 51855 / 37): hisG, ATP phosphoribosyltransferase (A1SVD5; by sequence model)
- Pyrobaculum aerophilum (strain ATCC 51768 / DSM 7523 / JCM 9630 / CIP 104966 / NBRC 100827 / IM2): hisG, ATP phosphoribosyltransferase (Q8ZY36; by sequence model)
- Pyrobaculum calidifontis (strain DSM 21063 / JCM 11548 / VA1): hisG, ATP phosphoribosyltransferase (A3MSF5; by sequence model)
- Pyrobaculum islandicum (strain DSM 4184 / JCM 9189 / GEO3): hisG, ATP phosphoribosyltransferase (A1RTU8; by sequence model)
- Pyrobaculum neutrophilum (strain DSM 2338 / JCM 9278 / NBRC 100436 / V24Sta) (Thermoproteus neutrophilus): hisG, ATP phosphoribosyltransferase (B1YAM9; by sequence model)
- Pyrococcus furiosus (strain ATCC 43587 / DSM 3638 / JCM 8422 / Vc1): hisG, ATP phosphoribosyltransferase (Q8U0D4)
- Rhizobium etli (strain ATCC 51251 / DSM 11541 / JCM 21823 / NBRC 15573 / CFN 42): hisG, ATP phosphoribosyltransferase (Q2KC02)
- Rhizobium etli (strain CIAT 652): hisG, ATP phosphoribosyltransferase (B3PRB1)
- Rhizobium meliloti (strain 1021) (Ensifer meliloti) (Sinorhizobium meliloti): hisG, ATP phosphoribosyltransferase (Q92RR6)
- Rhizorhabdus wittichii (strain DSM 6014 / CCUG 31198 / JCM 15750 / NBRC 105917 / EY 4224 / RW1) (Sphingomonas wittichii): hisG, ATP phosphoribosyltransferase (A5VA16; by sequence model)
- Rhodococcus erythropolis (strain PR4 / NBRC 100887): hisG, ATP phosphoribosyltransferase (C0ZZV7; by sequence model)
- Rhodococcus jostii (strain RHA1): hisG, ATP phosphoribosyltransferase (Q0SIE9; by sequence model)
- Rhodococcus opacus (strain B4): hisG, ATP phosphoribosyltransferase (C1ASQ7; by sequence model)
- Rhodopirellula baltica (strain DSM 10527 / NCIMB 13988 / SH1): hisG, ATP phosphoribosyltransferase (Q7URL0; by sequence model)
- Rhodopseudomonas palustris (strain ATCC BAA-98 / CGA009): hisG, ATP phosphoribosyltransferase (P60806; by sequence model)
- Rhodopseudomonas palustris (strain BisA53): hisG, ATP phosphoribosyltransferase (Q07TA7; by sequence model)
- Rhodopseudomonas palustris (strain BisB18): hisG, ATP phosphoribosyltransferase (Q20X96; by sequence model)
- Rhodopseudomonas palustris (strain BisB5): hisG, ATP phosphoribosyltransferase (Q131A2; by sequence model)
- Rhodopseudomonas palustris (strain HaA2): hisG, ATP phosphoribosyltransferase (Q2IZ07; by sequence model)
- Rhodopseudomonas palustris (strain TIE-1): hisG, ATP phosphoribosyltransferase (B3QIF6; by sequence model)
- Rhodospirillum rubrum (strain ATCC 11170 / ATH 1.1.1 / DSM 467 / LMG 4362 / NCIMB 8255 / S1): hisG, ATP phosphoribosyltransferase (Q2RQM6; by sequence model)
- Rippkaea orientalis (strain PCC 8801 / RF-1) (Cyanothece sp. (strain PCC 8801)): hisG, ATP phosphoribosyltransferase (B7JZB1; by sequence model)
- Rubrobacter xylanophilus (strain DSM 9941 / JCM 11954 / NBRC 16129 / PRD-1): hisG, ATP phosphoribosyltransferase (Q1AX11; by sequence model)
- Ruminiclostridium cellulolyticum (strain ATCC 35319 / DSM 5812 / JCM 6584 / H10) (Clostridium cellulolyticum): hisG, ATP phosphoribosyltransferase (B8I5U9; by sequence model)
- Ruthia magnifica subsp. Calyptogena magnifica: hisG, ATP phosphoribosyltransferase (A1AWP5; by sequence model)
- Saccharolobus solfataricus (strain ATCC 35092 / DSM 1617 / JCM 11322 / P2) (Sulfolobus solfataricus): hisG, ATP phosphoribosyltransferase (O33771)
- Saccharomyces cerevisiae (strain ATCC 204508 / S288c) (Baker's yeast): HIS1, ATP phosphoribosyltransferase (P00498)
- Saccharophagus degradans (strain 2-40 / ATCC 43961 / DSM 17024): hisG, ATP phosphoribosyltransferase (Q21FV3; by sequence model)
- Saccharopolyspora erythraea (strain ATCC 11635 / DSM 40517 / JCM 4748 / NBRC 13426 / NCIMB 8594 / NRRL 2338): hisG, ATP phosphoribosyltransferase (A4FBW8; by sequence model)
- Salinibacter ruber (strain DSM 13855 / M31): hisG, ATP phosphoribosyltransferase (Q2S4L6; by sequence model)
- Salinispora tropica (strain ATCC BAA-916 / DSM 44818 / JCM 13857 / NBRC 105044 / CNB-440): hisG, ATP phosphoribosyltransferase (A4X642; by sequence model)
- Salmonella agona (strain SL483): hisG, ATP phosphoribosyltransferase (B5EX38; by sequence model)
- Salmonella choleraesuis (strain SC-B67): hisG, ATP phosphoribosyltransferase (Q57MS4; by sequence model)
- Salmonella dublin (strain CT_02021853): hisG, ATP phosphoribosyltransferase (B5FM40; by sequence model)
- Salmonella enteritidis PT4 (strain P125109): hisG, ATP phosphoribosyltransferase (B5QZL1; by sequence model)
- Salmonella gallinarum (strain 287/91 / NCTC 13346): hisG, ATP phosphoribosyltransferase (B5RBR1; by sequence model)
- Salmonella heidelberg (strain SL476): hisG, ATP phosphoribosyltransferase (B4T9N3; by sequence model)
- Salmonella newport (strain SL254): hisG, ATP phosphoribosyltransferase (B4SX40; by sequence model)
- Salmonella paratyphi A (strain AKU_12601): hisG, ATP phosphoribosyltransferase (B5BFC1; by sequence model)
- Salmonella paratyphi A (strain ATCC 9150 / SARB42): hisG, ATP phosphoribosyltransferase (Q5PDP2; by sequence model)
- Salmonella paratyphi C (strain RKS4594): hisG, ATP phosphoribosyltransferase (C0Q1K3; by sequence model)
- Salmonella schwarzengrund (strain CVM19633): hisG, ATP phosphoribosyltransferase (B4TMR4; by sequence model)
- Salmonella typhi: hisG, ATP phosphoribosyltransferase (Q8Z5K1; by sequence model)
- Schizosaccharomyces pombe (strain 972 / ATCC 24843) (Fission yeast): his1, ATP phosphoribosyltransferase (P40373)
- Serratia proteamaculans (strain 568): hisG, ATP phosphoribosyltransferase (A8GC80; by sequence model)
- Shewanella baltica (strain OS155 / ATCC BAA-1091): hisG, ATP phosphoribosyltransferase (A3D5A5; by sequence model)
- Shewanella baltica (strain OS185): hisG, ATP phosphoribosyltransferase (A6WP16; by sequence model)
- Shewanella baltica (strain OS195): hisG, ATP phosphoribosyltransferase (A9L4B4; by sequence model)
- Shewanella baltica (strain OS223): hisG, ATP phosphoribosyltransferase (B8E9A5; by sequence model)
- Shewanella denitrificans (strain OS217 / ATCC BAA-1090 / DSM 15013): hisG, ATP phosphoribosyltransferase (Q12NS4; by sequence model)
- Shewanella frigidimarina (strain NCIMB 400): hisG, ATP phosphoribosyltransferase (Q083J5; by sequence model)
- Shewanella halifaxensis (strain HAW-EB4): hisG, ATP phosphoribosyltransferase (B0TRH1; by sequence model)
- Shewanella loihica (strain ATCC BAA-1088 / PV-4): hisG, ATP phosphoribosyltransferase (A3QF15; by sequence model)
- Shewanella oneidensis (strain ATCC 700550 / JCM 31522 / CIP 106686 / LMG 19005 / NCIMB 14063 / MR-1): hisG, ATP phosphoribosyltransferase (Q8EFB0; by sequence model)
- Shewanella pealeana (strain ATCC 700345 / ANG-SQ1): hisG, ATP phosphoribosyltransferase (A8H5D9; by sequence model)
- Shewanella piezotolerans (strain WP3 / JCM 13877): hisG, ATP phosphoribosyltransferase (B8CR48; by sequence model)
- Shewanella sediminis (strain HAW-EB3): hisG, ATP phosphoribosyltransferase (A8FWC5; by sequence model)
- Shewanella sp. (strain ANA-3): hisG, ATP phosphoribosyltransferase (A0KWB6; by sequence model)
- Shewanella sp. (strain MR-7): hisG, ATP phosphoribosyltransferase (Q0HUP0; by sequence model)
- Shewanella woodyi (strain ATCC 51908 / MS32): hisG, ATP phosphoribosyltransferase (B1KRG9; by sequence model)
- Shigella boydii serotype 18 (strain CDC 3083-94 / BS512): hisG, ATP phosphoribosyltransferase (B2TYG1; by sequence model)
- Shigella boydii serotype 4 (strain Sb227): hisG, ATP phosphoribosyltransferase (Q323J3; by sequence model)
- Shigella dysenteriae serotype 1 (strain Sd197): hisG, ATP phosphoribosyltransferase (Q32EE8; by sequence model)
- Shigella flexneri: hisG, ATP phosphoribosyltransferase (Q83KJ7; by sequence model)
- Shigella flexneri serotype 5b (strain 8401): hisG, ATP phosphoribosyltransferase (Q0T3A8; by sequence model)
- Shigella sonnei (strain Ss046): hisG, ATP phosphoribosyltransferase (Q3Z0G6; by sequence model)
- Shouchella clausii (strain KSM-K16) (Alkalihalobacillus clausii): hisG, ATP phosphoribosyltransferase (Q5WDH7; by sequence model)
- Sinorhizobium fredii (strain NBRC 101917 / NGR234): hisG, ATP phosphoribosyltransferase (C3MGT4)
- Sinorhizobium medicae (strain WSM419) (Ensifer medicae): hisG, ATP phosphoribosyltransferase (A6U6I2; by sequence model)
- Sodalis glossinidius (strain morsitans): hisG, ATP phosphoribosyltransferase (Q2NTX0; by sequence model)
- Solibacter usitatus (strain Ellin6076): hisG, ATP phosphoribosyltransferase (Q01ZU0; by sequence model)
- Solidesulfovibrio magneticus (strain ATCC 700980 / DSM 13731 / RS-1) (Desulfovibrio magneticus): hisG, ATP phosphoribosyltransferase (C4XTP0; by sequence model)
- Sorangium cellulosum (strain So ce56) (Polyangium cellulosum (strain So ce56)): hisG, ATP phosphoribosyltransferase (A9GD69; by sequence model)
- Sphingopyxis alaskensis (strain DSM 13593 / LMG 18877 / RB2256) (Sphingomonas alaskensis): hisG, ATP phosphoribosyltransferase (Q1GRI4; by sequence model)
- Staphylococcus aureus (strain COL): hisG, ATP phosphoribosyltransferase (Q5HCL8; by sequence model)
- Staphylococcus aureus (strain JH1): hisG, ATP phosphoribosyltransferase (A6U564; by sequence model)
- Staphylococcus aureus (strain JH9): hisG, ATP phosphoribosyltransferase (A5IWA6; by sequence model)
- Staphylococcus aureus (strain MRSA252): hisG, ATP phosphoribosyltransferase (Q6GDC5; by sequence model)
- Staphylococcus aureus (strain MSSA476): hisG, ATP phosphoribosyltransferase (Q6G5Z6; by sequence model)
- Staphylococcus aureus (strain MW2): hisG, ATP phosphoribosyltransferase (P64350)
- Staphylococcus aureus (strain Mu3 / ATCC 700698): hisG, ATP phosphoribosyltransferase (A7X770; by sequence model)
- Staphylococcus aureus (strain Mu50 / ATCC 700699): hisG, ATP phosphoribosyltransferase (P64348)
- Staphylococcus aureus (strain N315): hisG, ATP phosphoribosyltransferase (P64349)
- Staphylococcus aureus (strain NCTC 8325 / PS 47): hisG, ATP phosphoribosyltransferase (Q2FUT7; by sequence model)
- Staphylococcus aureus (strain Newman): hisG, ATP phosphoribosyltransferase (A6QKG7; by sequence model)
- Staphylococcus aureus (strain USA300 / TCH1516): hisG, ATP phosphoribosyltransferase (A8Z5H9; by sequence model)
- Staphylococcus aureus (strain USA300): hisG, ATP phosphoribosyltransferase (Q2FDI2; by sequence model)
- Staphylococcus aureus (strain bovine RF122 / ET3-1): hisG, ATP phosphoribosyltransferase (Q2YZB3; by sequence model)
- Staphylococcus carnosus (strain TM300): hisG, ATP phosphoribosyltransferase (B9DQ89; by sequence model)
- Staphylococcus epidermidis (strain ATCC 12228 / FDA PCI 1200): hisG, ATP phosphoribosyltransferase (Q8CTV1; by sequence model)
- Staphylococcus epidermidis (strain ATCC 35984 / DSM 28319 / BCRC 17069 / CCUG 31568 / BM 3577 / RP62A): hisG, ATP phosphoribosyltransferase (Q5HKN7; by sequence model)
- Staphylococcus saprophyticus subsp. saprophyticus (strain ATCC 15305 / DSM 20229 / NCIMB 8711 / NCTC 7292 / S-41): hisG, ATP phosphoribosyltransferase (Q4A043; by sequence model)
- Stenotrophomonas maltophilia (strain K279a): hisG, ATP phosphoribosyltransferase (B2FPL8; by sequence model)
- Stenotrophomonas maltophilia (strain R551-3): hisG, ATP phosphoribosyltransferase (B4STN6; by sequence model)
- Streptococcus gordonii (strain Challis / ATCC 35105 / BCRC 15272 / CH1 / DL1 / V288): hisG, ATP phosphoribosyltransferase (A8AY29; by sequence model)
- Streptococcus mutans serotype c (strain ATCC 700610 / UA159): hisG, ATP phosphoribosyltransferase (Q8DTQ6; by sequence model)
- Streptococcus sanguinis (strain SK36): hisG, ATP phosphoribosyltransferase (A3CNT5; by sequence model)
- Streptococcus thermophilus (strain ATCC BAA-491 / LMD-9): hisG, ATP phosphoribosyltransferase (Q03K77; by sequence model)
- Streptomyces avermitilis (strain ATCC 31267 / DSM 46492 / JCM 5070 / NBRC 14893 / NCIMB 12804 / NRRL 8165 / MA-4680): hisG, ATP phosphoribosyltransferase (Q827L7; by sequence model)
- Streptomyces coelicolor (strain ATCC BAA-471 / A3(2) / M145): hisG, ATP phosphoribosyltransferase (Q8CK28; by sequence model)
- Sulfolobus acidocaldarius (strain ATCC 33909 / DSM 639 / JCM 8929 / NBRC 15157 / NCIMB 11770): hisG, ATP phosphoribosyltransferase (Q4J8J2; by sequence model)
- Sulfurimonas denitrificans (strain ATCC 33889 / DSM 1251) (Thiomicrospira denitrificans (strain ATCC 33889 / DSM 1251)): hisG, ATP phosphoribosyltransferase (Q30S64; by sequence model)
- Sulfurisphaera tokodaii (strain DSM 16993 / JCM 10545 / NBRC 100140 / 7) (Sulfolobus tokodaii): hisG, ATP phosphoribosyltransferase (Q970Z3; by sequence model)
- Sulfurovum sp. (strain NBC37-1): hisG, ATP phosphoribosyltransferase (A6Q7C5; by sequence model)
- Symbiobacterium thermophilum (strain DSM 24528 / JCM 14929 / IAM 14863 / T): hisG, ATP phosphoribosyltransferase (Q67KH5; by sequence model)
- Synechococcus elongatus (strain ATCC 33912 / PCC 7942 / FACHB-805) (Anacystis nidulans R2): hisG, ATP phosphoribosyltransferase (Q31Q54; by sequence model)
- Synechococcus sp. (strain ATCC 27144 / PCC 6301 / SAUG 1402/1) (Anacystis nidulans): hisG, ATP phosphoribosyltransferase (Q5N426; by sequence model)
- Synechococcus sp. (strain CC9605): hisG, ATP phosphoribosyltransferase (Q3AL07; by sequence model)
- Synechococcus sp. (strain CC9902): hisG, ATP phosphoribosyltransferase (Q3AYI1; by sequence model)
- Synechococcus sp. (strain JA-2-3B'a(2-13)) (Cyanobacteria bacterium Yellowstone B-Prime): hisG, ATP phosphoribosyltransferase (Q2JL97; by sequence model)
- Synechococcus sp. (strain RCC307): hisG, ATP phosphoribosyltransferase (A5GS82; by sequence model)
- Synechococcus sp. (strain WH7803): hisG, ATP phosphoribosyltransferase (A5GJK6; by sequence model)
- Synechocystis sp. (strain ATCC 27184 / PCC 6803 / Kazusa): hisG, ATP phosphoribosyltransferase (Q55503)
- Syntrophomonas wolfei subsp. wolfei (strain DSM 2245B / Goettingen): hisG, ATP phosphoribosyltransferase (Q0AW37; by sequence model)
- Syntrophotalea carbinolica (strain DSM 2380 / NBRC 103641 / GraBd1) (Pelobacter carbinolicus): hisG, ATP phosphoribosyltransferase (Q3A132; by sequence model)
- Teredinibacter turnerae (strain ATCC 39867 / T7901): hisG, ATP phosphoribosyltransferase (C5BSW3; by sequence model)
- Thermoanaerobacter pseudethanolicus (strain ATCC 33223 / 39E) (Clostridium thermohydrosulfuricum): hisG, ATP phosphoribosyltransferase (B0K733; by sequence model)
- Thermoanaerobacter sp. (strain X514): hisG, ATP phosphoribosyltransferase (B0K623; by sequence model)
- Thermococcus gammatolerans (strain DSM 15229 / JCM 11827 / EJ3): hisG, ATP phosphoribosyltransferase (C5A797; by sequence model)
- Thermococcus kodakarensis (strain ATCC BAA-918 / JCM 12380 / KOD1) (Pyrococcus kodakaraensis (strain KOD1)): hisG, ATP phosphoribosyltransferase (Q5JFR6; by sequence model)
- Thermococcus onnurineus (strain NA1): hisG, ATP phosphoribosyltransferase (B6YWA4; by sequence model)
- Thermodesulfovibrio yellowstonii (strain ATCC 51303 / DSM 11347 / YP87): hisG, ATP phosphoribosyltransferase (B5YJ68; by sequence model)
- Thermosynechococcus vestitus (strain NIES-2133 / IAM M-273 / BP-1): hisG, ATP phosphoribosyltransferase (Q8DMD9; by sequence model)
- Thermotoga maritima (strain ATCC 43589 / DSM 3109 / JCM 10099 / NBRC 100826 / MSB8): hisG, ATP phosphoribosyltransferase (Q9X0D2)
- Thermotoga neapolitana (strain ATCC 49049 / DSM 4359 / NBRC 107923 / NS-E): hisG, ATP phosphoribosyltransferase (B9K9R7; by sequence model)
- Thermotoga petrophila (strain ATCC BAA-488 / DSM 13995 / JCM 10881 / RKU-1): hisG, ATP phosphoribosyltransferase (A5INE0; by sequence model)
- Thermotoga sp. (strain RQ2): hisG, ATP phosphoribosyltransferase (B1L867; by sequence model)
- Thermus thermophilus (strain ATCC 27634 / DSM 579 / HB8): hisG, ATP phosphoribosyltransferase (Q5SM15; by sequence model)
- Thermus thermophilus (strain ATCC BAA-163 / DSM 7039 / HB27): hisG, ATP phosphoribosyltransferase (P62381; by sequence model)
- Thiobacillus denitrificans (strain ATCC 25259 / T1): hisG, ATP phosphoribosyltransferase (Q3SHP3; by sequence model)
- Tolumonas auensis (strain DSM 9187 / NBRC 110442 / TA 4): hisG, ATP phosphoribosyltransferase (C4LFH8; by sequence model)
- Trichlorobacter lovleyi (strain ATCC BAA-1151 / DSM 17278 / SZ) (Geobacter lovleyi): hisG, ATP phosphoribosyltransferase (B3E6L6; by sequence model)
- Trichormus variabilis (strain ATCC 29413 / PCC 7937) (Anabaena variabilis): hisG, ATP phosphoribosyltransferase (Q3M4Z2; by sequence model)
- Variovorax paradoxus (strain S110): hisG, ATP phosphoribosyltransferase (C5CQI9; by sequence model)
- Vesicomyosocius okutanii subsp. Calyptogena okutanii (strain HA): hisG, ATP phosphoribosyltransferase (A5CWJ0; by sequence model)
- Vibrio campbellii (strain ATCC BAA-1116): hisG, ATP phosphoribosyltransferase (A7MX14; by sequence model)
- Vibrio cholerae serotype O1 (strain ATCC 39315 / El Tor Inaba N16961): hisG, ATP phosphoribosyltransferase (Q9KSX4)
- Vibrio parahaemolyticus serotype O3:K6 (strain RIMD 2210633): hisG, ATP phosphoribosyltransferase (Q87QL2; by sequence model)
- Vibrio vulnificus (strain CMCP6): hisG, ATP phosphoribosyltransferase (Q8D8P9; by sequence model)
- Vibrio vulnificus (strain YJ016): hisG, ATP phosphoribosyltransferase (Q7MLS7; by sequence model)
- Wolinella succinogenes (strain ATCC 29543 / DSM 1740 / CCUG 13145 / JCM 31913 / LMG 7466 / NCTC 11488 / FDC 602W) (Vibrio succinogenes): hisG, ATP phosphoribosyltransferase (Q7M9N0; by sequence model)
- Xanthomonas campestris pv. campestris (strain 8004): hisG, ATP phosphoribosyltransferase (Q4UU39; by sequence model)
- Xanthomonas campestris pv. campestris (strain ATCC 33913 / DSM 3586 / NCPPB 528 / LMG 568 / P 25): hisG, ATP phosphoribosyltransferase (Q8P9P3; by sequence model)
- Xanthomonas campestris pv. campestris (strain B100): hisG, ATP phosphoribosyltransferase (B0RSL3; by sequence model)
- Xanthomonas citri pv. citri (strain 306): hisG, ATP phosphoribosyltransferase (Q8PLH0; by sequence model)
- Xanthomonas euvesicatoria pv. vesicatoria (strain 85-10) (Xanthomonas campestris pv. vesicatoria): hisG, ATP phosphoribosyltransferase (Q3BUF8; by sequence model)
- Xanthomonas oryzae pv. oryzae (strain KACC10331 / KXO85): hisG, ATP phosphoribosyltransferase (Q5H0L2; by sequence model)
- Xanthomonas oryzae pv. oryzae (strain MAFF 311018): hisG, ATP phosphoribosyltransferase (Q2P3K4; by sequence model)
- Xanthomonas oryzae pv. oryzae (strain PXO99A): hisG, ATP phosphoribosyltransferase (B2SKN9; by sequence model)
- Xylella fastidiosa (strain 9a5c): hisG, ATP phosphoribosyltransferase (Q9PBC4; by sequence model)
- Xylella fastidiosa (strain M12): hisG, ATP phosphoribosyltransferase (B0U3B4; by sequence model)
- Xylella fastidiosa (strain M23): hisG, ATP phosphoribosyltransferase (B2I5Y2; by sequence model)
- Xylella fastidiosa (strain Temecula1 / ATCC 700964): hisG, ATP phosphoribosyltransferase (Q87C28; by sequence model)
- Yarrowia lipolytica (strain CLIB 122 / E 150) (Yeast) (Candida lipolytica): HIS1, ATP phosphoribosyltransferase (Q99145)
- Yersinia enterocolitica serotype O:8 / biotype 1B (strain NCTC 13174 / 8081): hisG, ATP phosphoribosyltransferase (A1JTV7; by sequence model)
- Yersinia pestis: hisG, ATP phosphoribosyltransferase (Q8ZFX4; by sequence model)
- Yersinia pestis (strain Pestoides F): hisG, ATP phosphoribosyltransferase (A4TKK2; by sequence model)
- Yersinia pestis bv. Antiqua (strain Angola): hisG, ATP phosphoribosyltransferase (A9R2K3; by sequence model)
- Yersinia pestis bv. Antiqua (strain Antiqua): hisG, ATP phosphoribosyltransferase (Q1C9Q9; by sequence model)
- Yersinia pestis bv. Antiqua (strain Nepal516): hisG, ATP phosphoribosyltransferase (Q1CGX2; by sequence model)
- Yersinia pseudotuberculosis serotype I (strain IP32953): hisG, ATP phosphoribosyltransferase (Q66C48; by sequence model)
- Yersinia pseudotuberculosis serotype IB (strain PB1/+): hisG, ATP phosphoribosyltransferase (B2JZN0; by sequence model)
- Yersinia pseudotuberculosis serotype O:1b (strain IP 31758): hisG, ATP phosphoribosyltransferase (A7FJG9; by sequence model)
- Yersinia pseudotuberculosis serotype O:3 (strain YPIII): hisG, ATP phosphoribosyltransferase (B1JPV9; by sequence model)
- Zymomonas mobilis subsp. mobilis (strain ATCC 31821 / ZM4 / CP4): hisG, ATP phosphoribosyltransferase (Q9RH04)

Literature: PMID:14741209, PMID:12511575
